# PTP4A1
Organism: Homo sapiens

Complexes listed under this subunit:
- PTP4A1 x3 [PDB; PDB:9mex, PDB:1rxd, PDB:1xm2]